ADGRG6 (G protein-coupled receptor 126)
Signalling relations curated in SPIKE. Organism: Homo sapiens.

Interacts with: PRKAB1 (IP) [PMID 17353931]; TAB1 [PMID 14743216]; HLA-B (IP) [PMID 17353931]; EIF6 (IP) [PMID 17353931]; TIMP2 (IP) [PMID 17353931]; TUSC2 (IP) [PMID 17353931]; TRAF6 (IP) [PMID 17353931]; KRT8 (IP) [PMID 17353931]